aflatoxin B synthase
Rhea reaction RHEA:35763

Enzyme classification: EC 1.14.14.117, aflatoxin B synthase
Equation: 8-O-methyldihydrosterigmatocystin + 2 reduced [NADPH--hemoprotein reductase] + 2 O2 = aflatoxin B2 + methanol + 2 oxidized [NADPH--hemoprotein reductase] + CO2 + H2O + 2 H(+)
Left side:
- 8-O-methyldihydrosterigmatocystin: CHEBI:72678; formula C19H16O6, charge 0; SMILES COc1cccc2oc3c4c(cc(OC)c3c(=O)c12)O[C@H]1OCC[C@@H]41
- 2 x reduced [NADPH--hemoprotein reductase]: GENERIC:11964; reactive part FMNH2 (CHEBI:57618)
- 2 x O2 [dioxygen]: CHEBI:15379; formula O2, charge 0; SMILES O=O
Right side:
- aflatoxin B2: CHEBI:48209; formula C17H14O6, charge 0; SMILES COc1cc2c(c3oc(=O)c4c(c13)CCC4=O)[C@@H]1CCO[C@@H]1O2
- methanol: CHEBI:17790; formula CH4O, charge 0; SMILES CO
- CO2 [carbon dioxide]: CHEBI:16526; formula CO2, charge 0; SMILES O=C=O
- H2O [water]: CHEBI:15377; formula H2O, charge 0; SMILES O
- 2 x oxidized [NADPH--hemoprotein reductase]: GENERIC:11965; reactive part FMN (CHEBI:58210)
- 2 x H(+) [hydron]: CHEBI:15378; formula H, charge 1; SMILES [H+]
Reaction SMILES (left to right): [H][C@]12OCC[C@@]1([H])C1=C(C=C(OC)C3=C1OC1=C(C3=O)C(OC)=CC=C1)O2.CC1=C(C)C=C2C(=C1)NC1=C(NC(=O)NC1=O)N2C[C@H](O)[C@H](O)[C@H](O)COP(=O)([O-])[O-].CC1=C(C)C=C2C(=C1)NC1=C(NC(=O)NC1=O)N2C[C@H](O)[C@H](O)[C@H](O)COP(=O)([O-])[O-].O=O.O=O>>[H][C@]12OCC[C@@]1([H])C1=C3OC(=O)C4=C(CCC4=O)C3=C(OC)C=C1O2.CO.CC1=C(C)C=C2C(=C1)/N=C1/C(=O)[N-]C(=O)N=C1N2C[C@H](O)[C@H](O)[C@H](O)COP(=O)([O-])[O-].CC1=C(C)C=C2C(=C1)/N=C1/C(=O)[N-]C(=O)N=C1N2C[C@H](O)[C@H](O)[C@H](O)COP(=O)([O-])[O-].O=C=O.[H]O[H].[H+].[H+]
Status: approved, chemically balanced.
Gene Ontology function: GO:0140399 aflatoxin B synthase activity
Cross-references: MetaCyc RXN-9502; KEGG R10320

Enzymes curated in Swiss-Prot (4 proteins, 4 organisms):
- Aspergillus parasiticus (strain ATCC 56775 / NRRL 5862 / SRRC 143 / SU-1): aflQ, O-methylsterigmatocystin oxidoreductase (O13345; physiological direction left-to-right; experimental; PMID:11996570)
- Aspergillus flavus: ordA, O-methylsterigmatocystin oxidoreductase (P0CT93; by similarity)
- Aspergillus flavus (strain ATCC 200026 / FGSC A1120 / IAM 13836 / NRRL 3357 / JCM 12722 / SRRC 167): ordA, O-methylsterigmatocystin oxidoreductase (B8NHY4)
- Aspergillus flavus (strain ATCC MYA-384 / AF70): ordA, O-methylsterigmatocystin oxidoreductase (A0A0D9MRV9; by similarity)

Literature: PMID:9835571, PMID:1902378
